Curated chemical-gene interactions, Comparative Toxicogenomics Database
Organism: organism not stated

Interactions in context:
- the compound inhibits the reaction [Tetrachlorodibenzodioxin results in increased activity of AHR protein] (PMID 14646185)

Effects on cell and tissue processes:
- the compound inhibits the reaction [IL2 protein results in increased cell population proliferation], in T-Lymphocytes, Cell Line (PMID 25655587)

Compound: piperine (MeSH C008922)
